An enzyme

Reaction
resorcinol + NADH + H+ + O2 = hydroxyquinol + NAD+ + H2O

Reactions in KEGG
Resorcinol + NADH + H+ + Oxygen <=> Benzene-1,2,4-triol + NAD+ + H2O (R11347)

Substrates
resorcinol; NADH; H+; O2

Products
hydroxyquinol; NAD+; H2O

Pathways
Benzoate degradation (map00362)
Microbial metabolism in diverse environments (map01120)

Name of this enzyme: resorcinol 4-hydroxylase (NADH)
EC 1.14.13.220
Class: Oxidoreductases > Acting on paired donors, with incorporation or reduction of molecular oxygen > With NADH or NADPH as one donor, and incorporation of one atom of oxygen into the other donor
Systematic name: resorcinol,NADH:oxygen oxidoreductase (4-hydroxylating)
Also called: tsdB (gene name)

Comment
The enzyme, characterized from the bacterium Rhodococcus jostii RHA1, is a single-component hydroxylase. The enzyme has no activity with NADPH. cf. EC 1.14.13.219, resorcinol 4-hydroxylase (NADPH), and EC 1.14.14.27, resorcinol 4-hydroxylase (FADH2).

Orthologs
resorcinol 4-hydroxylase (NADH) (tsdB, K20944)

History
EC 1.14.13.220 created 2016

References
Kasai D et al. gamma-Resorcylate catabolic-pathway genes in the soil actinomycete Rhodococcus jostii RHA1. Appl Environ Microbiol 81:7656-65 (2015) PMID:26319878
